Glycolate Degradation (MetaCyc pathway class)

ModelSEED biochemistry holds 7 reactions in this class.

Broader classes: Carboxylate Degradation; Degradation/Utilization/Assimilation

Pathways whose reactions all fall in this class (3):
- glycolate and glyoxylate degradation I (4 reactions)
- glycolate and glyoxylate degradation II (2 reactions)
- glycolate and glyoxylate degradation III (3 reactions)